Gaucher disease (GD) schematic pathophysiology
Gaucher disease, state of the art and perspectives. Fabrice Camou, et al. J Intern Med. 2025 Jul 03;298(3). PMC12374764, F1

Gaucher disease (GD) schematic pathophysiology. (a) The lysosome is a cell organelle allowing for the degradation of molecules considered worn‐out, issued from cell metabolism, or endocytosed from outside the cell. It contains enzymes active at acidic pH. Deficit in glucocerebrosidase activity results in an accumulation of its substrate, glucosylceramide (or glucocerebroside). Glucosylceramide is also the substrate of another enzymatic pathway where it is transformed by ceramidase in glucosylsphingosine This deacetylated form of glucosylceramide diffuses in liquids. This pathway is favored in case of glucocerebrosidase deficiency, leading to an increase in plasma Lyso‐Gb1, a biomarker specific of GD. Lyso‐Gb1 is metabolized in the cytoplasm by a glucocerebrosidase (GBA2), active at a neutral pH. This generates sphingosine‐1‐phosphate (S1P), the excess of which is excreted by the cell. (b) Increased glucosylceramide gets organized in fibrillar structures that accumulate mainly in Type 2 macrophages. These cells have a specific “crumbled paper” cytoplasmic aspect and are called Gaucher cells. This could be due to the high activity of glucocerebrosidase in these scavenger cells, which produce notably chitotriosidase and CCL18, considered biomarkers of Gaucher cell burden. (c) Gaucher cells infiltrate the bone marrow, spleen, and liver and are considered to be the main contributors to the clinical features of GD, that is, cytopenia, spleen and liver enlargement, and bone lesions. Of note, this is not the case for neurological involvement, as Gaucher cells are not observed in nervous tissue. GCase 1, acid β‐glucosidase or glucocerebrosidase; GCase 2, neutral glucocerebrosidase; GL1, glucosylceramide; GSL, glycosphingolipids; Lyso‐Gb1, glucosylsphingosine
